Regulated entity: CLU
Type: protein
Organism: Homo sapiens
Identifier: P10909
Protein name: Clusterin

Curated causal relations that act on it:
GDNF (Glial cell line-derived neurotrophic factor) increases the expression of CLU by transcriptional regulation (indirect).
  Evidence (PMID 15212950; Rattus norvegicus, neural stem cell): We characterize the network of 43 genes induced by GDNF overproduction of neuronal progenitor cells (ST14A), which mainly regulate migration and differentiation of neuronal progenitor cells.Laminin, Mpl3, Alcam, Bin1, Id1, Id2, Id3, neuregulin1, the ephrinB2-receptor, neuritin, focal adhesion kinase (FAK), Tc10, Pdpk1, clusterin, GTP-cyclooxygenase1, and follistatin are genes up-regulated by GDNF overexpression.

MYBL2 (Myb-related protein B) increases the expression of CLU by transcriptional regulation.
  Evidence (PMID 10770937; Chlorocebus aethiops, COS-7 cell): Here we show that the human ApoJ/Clusterin gene contains a Myb binding site in its 5' flanking region, which interacts with bacterially synthesized B-MYB protein and mediates B-MYB-dependent transactivation of the ApoJ/Clusterin promoter in transient transfection assays. Endogenous ApoJ/Clusterin expression is induced in mammalian cell lines following transient transfection of a B-MYB cDNA.

SYVN1 (E3 ubiquitin-protein ligase synoviolin) destabilizes CLU by polyubiquitination.
  Evidence (PMID 17451556; Chlorocebus aethiops, COS-7 cell): We also report that the ER-associated ubiquitin ligase Hrd1/synoviolin can interact with, and ubiquitinate clusterin. The fact that cleaved endogenous clusterin appears, under certain conditions, to be subject to polyubiquitination (Figure 2C) and proteasomal degradation (1, 2) strongly suggests that it passed through the secretory pathway before reaching the cytosol.